paromomycin + ATP = 4'-adenylylparomomycin + diphosphate
Rhea reaction RHEA:83679

Left side:
- paromomycin [paromomycin(5+)]: CHEBI:233202; formula C23H50N5O14, charge 5; SMILES [NH3+]C[C@@H]1O[C@H](O[C@H]2[C@@H](O)[C@H](O[C@@H]3[C@@H](O)[C@H]([NH3+])C[C@H]([NH3+])[C@H]3O[C@H]3O[C@H](CO)[C@@H](O)[C@H](O)[C@H]3[NH3+])O[C@@H]2CO)[C@H]([NH3+])[C@@H](O)[C@@H]1O
- ATP [ATP(4−)]: CHEBI:30616; formula C10H12N5O13P3, charge -4; SMILES Nc1ncnc2c1ncn2[C@@H]1O[C@H](COP(=O)([O-])OP(=O)([O-])OP(=O)([O-])[O-])[C@@H](O)[C@H]1O
Right side:
- 4'-adenylylparomomycin [4'-adenylylparomomycin(4+)]: CHEBI:233203; formula C33H61N10O20P, charge 4; SMILES Nc1ncnc2c1ncn2[C@@H]1O[C@H](COP(=O)([O-])O[C@H]2[C@H](O)[C@@H]([NH3+])[C@@H](O[C@H]3[C@H](O[C@@H]4O[C@H](CO)[C@@H](O[C@H]5O[C@@H](C[NH3+])[C@@H](O)[C@H](O)[C@H]5[NH3+])[C@H]4O)[C@@H](O)[C@H]([NH3+])C[C@@H]3[NH3+])O[C@@H]2CO)[C@@H](O)[C@H]1O
- diphosphate [diphosphate(3−)]: CHEBI:33019; formula HO7P2, charge -3; SMILES O=P([O-])([O-])OP(=O)([O-])O
Reaction SMILES (left to right): [NH3+]C[C@@H]1O[C@H](O[C@H]2[C@@H](O)[C@H](O[C@@H]3[C@@H](O)[C@H]([NH3+])C[C@H]([NH3+])[C@H]3O[C@H]3O[C@H](CO)[C@@H](O)[C@H](O)[C@H]3[NH3+])O[C@@H]2CO)[C@H]([NH3+])[C@@H](O)[C@@H]1O.NC1=NC=NC2=C1N=CN2[C@@H]1O[C@H](COP(=O)([O-])OP(=O)([O-])OP(=O)([O-])[O-])[C@@H](O)[C@H]1O>>NC1=NC=NC2=C1/N=C\N2[C@@H]1O[C@H](COP(=O)([O-])O[C@H]2[C@H](O)[C@@H]([NH3+])[C@@H](O[C@H]3[C@H](O[C@@H]4O[C@H](CO)[C@@H](O[C@H]5O[C@@H](C[NH3+])[C@@H](O)[C@H](O)[C@H]5[NH3+])[C@H]4O)[C@@H](O)[C@H]([NH3+])C[C@@H]3[NH3+])O[C@@H]2CO)[C@@H](O)[C@H]1O.O=P([O-])([O-])OP(=O)([O-])O
Status: approved, chemically balanced.

Enzymes curated in Swiss-Prot (2 proteins, 2 organisms):
- Staphylococcus aureus: knt, Aminoglycoside nucleotidyltransferase (4') (P05057; physiological direction right-to-left; experimental; PMID:21040710)
- Bacillus sp: knt, Aminoglycoside nucleotidyltransferase (4') (P05058; by similarity)

Literature: PMID:21040710
